MNXR204079: reaction in the MetaNetX namespace

Reaction: (9Z)-hexadecenoate + acyl carrier protein + ATP = diphosphate + cis-hexadec-9-enoyl-[acyl-carrier protein] (n-C16:1) + AMP
Not balanced or not checked.

The same reaction in each source database:
- VMH AACPS4: ATP + acyl carrier protein + Hexadecenoate (n-C16:1) => Diphosphate + cis-hexadec-9-enoyl-[acyl-carrier protein] (n-C16:1) + AMP
